Relations of Homo sapiens HAL in KEGG, through Pathway Commons
Pathway Commons derived these pairs by rule from the database's reactions. Any PMIDs belong to those reactions, and may not test the pair.

HAL catalyses a step that follows the step catalysed by DDO; GMPR; GMPR2; KYAT3; NIT2.
HAL catalyses a step that precedes the step catalysed by HARS2.